Pathway: urea degradation
Organism: Aliivibrio fischeri (strain MJ11) (Vibrio fischeri)

Class: Nitrogen metabolism

Sub-pathway: CO(2) and NH(3) from urea (urease route)
Step 1 of 1: Urease subunit gamma, gene ureA (VFMJ11_0693), UniProt B5FBC8, EC 3.5.1.5
  urea + 2 H2O + H(+) = hydrogencarbonate + 2 NH4(+) [RHEA:20557]
  Location: Cytoplasm
  Evidence for the pathway: by sequence model
Step 1 of 1: Urease subunit beta, gene ureB (VFMJ11_0692), UniProt B5FBC7, EC 3.5.1.5
  urea + 2 H2O + H(+) = hydrogencarbonate + 2 NH4(+) [RHEA:20557]
  Location: Cytoplasm
  Evidence for the pathway: by sequence model
Step 1 of 1: Urease subunit alpha, gene ureC (VFMJ11_0691), UniProt B5FBC6, EC 3.5.1.5
  urea + 2 H2O + H(+) = hydrogencarbonate + 2 NH4(+) [RHEA:20557]
  Cofactors: Ni cation
  Location: Cytoplasm
  Evidence for the pathway: by sequence model
